SL-327
Type: chemical
Organism: Homo sapiens
Identifier: CHEBI:92211

Targets:
1. SL-327 (chemical) down-regulates MAP2K2 by chemical inhibition. PMID 11160424
2. SL-327 (chemical) down-regulates MAP2K5 by chemical inhibition. PMID 11160424
3. SL-327 (chemical) down-regulates MAPK7 by chemical inhibition. PMID 11160424
4. SL-327 (chemical) down-regulates MEK1/2 (protein family) by chemical inhibition. PMID 11160424